LiuR regulon
Oceanicola batsensis HTCC2597, RegPrecise 3

Biological process: Branched-chain amino acid degradation
Regulator family: MerR
Regulator locus tag: OB2597_06240
Regulog: LiuR - Rhodobacterales
Regulator type: Transcription factor
Regulation mode: repressor
Size: 6 genes in 1 operons
Method: comparative genomics reconstruction; positions are relative to the first gene's start codon

Regulated operons:
- liuR-acdH-OB2597_06250-PF04828-acdA-acdB. Site: GCTTACGCTTGCGTCAAC at -84 (score 5.3). Genes: liuR (OB2597_06240): Predicted transcriptional regulator LiuR of leucine degradation pathway, MerR family; acdH (OB2597_06245): Acyl-CoA dehydrogenase (EC 1.3.99.3); OB2597_06250: hypothetical protein; PF04828 (OB2597_06255): Glutathione S-transferase, unnamed subgroup (EC 2.5.1.18); acdA (OB2597_06260): 3-ketoacyl-CoA thiolase (EC 2.3.1.16) @ Acetyl-CoA acetyltransferase (EC 2.3.1.9); acdB (OB2597_06265): Enoyl-CoA hydratase [isoleucine degradation] (EC 4.2.1.17) / 3-hydroxyacyl-CoA dehydrogenase (EC 1.1.1.35) / 3-hydroxybutyryl-CoA epimerase (EC 5.1.2.3).
